A biochemical reaction

Equation:
Ecdysone + Oxygen <=> 3-Dehydroecdysone + Hydrogen peroxide

Compounds:
  Oxygen (C00007, O2)
  Hydrogen peroxide (C00027, H2O2)
  Ecdysone (C00477, C27H44O6)
  3-Dehydroecdysone (C02513, C27H42O6)

Substrate-product pairs:
  Ecdysone / 3-Dehydroecdysone (RC00154)
  Oxygen / Hydrogen peroxide (RC02755)

Pathways:
  Insect hormone biosynthesis (map00981)

This reaction is ecdysone:oxygen 3-oxidoreductase.
KEGG reaction R02373

Enzymes:
  ecdysone oxidase (EC 1.1.3.16)

Orthologs:
  ecdysone oxidase (EO, K10724)

Cross-references:
  RHEA: 11799

References:
  Takeuchi H et al. Regulation of ecdysteroid signalling during Drosophila development: identification, characterization and modelling of ecdysone oxidase, an enzyme involved in control of ligand concentration. Biochem J 389:637-45 (2005) PMID:15813704
